MNXR122074: RXN-7884.c

Reaction: 3-hydroxy-9-apo-delta-caroten-9-one + (3R)-hydroxy-beta-ionone + 4,9-dimethyldodeca-2,4,6,8,10-pentaenedial = lutein + 2 O2
Mass and charge balanced.
Compounds:
- 3-hydroxy-9-apo-delta-caroten-9-one (MNXM1368157; metacycM:CPD-7199), C13H20O2, charge 0, SMILES CC(=O)/C=C/C1C(C)=C[C@@H](O)CC1(C)C
- (3R)-hydroxy-beta-ionone (MNXM1370186; chebi:53173), C13H20O2, charge 0, SMILES CC(=O)/C=C/C1=C(C)C[C@@H](O)CC1(C)C
- 4,9-dimethyldodeca-2,4,6,8,10-pentaenedial (MNXM3179; chebi:53171), C14H16O2, charge 0, SMILES CC(/C=C/C=O)=C\C=C\C=C(C)\C=C\C=O
- lutein (MNXM1371524; chebi:28838), C40H56O2, charge 0, SMILES CC1=C[C@H](O)CC(C)(C)[C@H]1/C=C/C(C)=C/C=C/C(C)=C/C=C/C=C(C)/C=C/C=C(C)/C=C/C1=C(C)C[C@@H](O)CC1(C)C
- O2 (MNXM735438; chebi:15379), O2, charge 0, SMILES O=O
EC numbers: 1.13.11.71 (carotenoid-9',10'-cleaving dioxygenase); 1.14.99.-

The same reaction in each source database:
- MetaCyc RXN-7884: lutein + 2 dioxygen => 3-hydroxy-beta-ionone + 3-hydroxy-9-apo-delta-caroten-9-one + 4,9-dimethyldodeca-2,4,6,8,10-pentaene-1,12-dial
- ModelSEED rxn24497 (RXN-7884.c): 2 O2 + Lutein = 3-hydroxy-9-apo-delta-caroten-9-one + 3-hydroxy-9-apo-beta-caroten-9-one + 4,9-dimethyldodeca-2,4,6,8,10-pentaene-1,12-dial
